beta-lactamase class D OXA-286
KEGG ortholog K21266
Symbol: blaOXA-286
EC: 3.5.2.6

Pathways
beta-Lactam resistance (map01501)

Functional classification
KEGG Orthology (KO) > Brite Hierarchies > Protein families: signaling and cellular processes > Antimicrobial resistance genes
Enzymes > 3. Hydrolases > 3.5  Acting on carbon-nitrogen bonds, other than peptide bonds > 3.5.2  In cyclic amides > 3.5.2.6  beta-lactamase
Antimicrobial resistance genes > Gene variants > beta-Lactamase genes > Class D [MT]
Antimicrobial resistance: KEGG signatures [br01600.html] > Signature KOs for antimicrobial resistance

Cross-references
COG: COG2602
GO: 0008800 0008658

References
Perichon B et al. Identification of 50 class D beta-lactamases and 65 Acinetobacter-derived cephalosporinases in Acinetobacter spp. Antimicrob Agents Chemother 58:936-49 (2014) doi:10.1128/AAC.01261-13
